Homoplantaginin
KEGG compound C17762
Also called: Hispidulin 7-O-glucoside; Hispiduloside

Properties:
* Formula: C22H22O11
* Exact mass: 462.1162
* Mol weight: 462.40

Classification:
* Lipids > PK  Polyketides > PK12 Flavonoids > PK1211 Flavones and Flavonols

Cross-references:
* PubChem: 163311810
* ChEBI: 188563
* LIPIDMAPS: LMPK12111119
* KNApSAcK: C00004231
